ipriflavone
Rattus norvegicus, Comparative Toxicogenomics Database, MeSH C018986

Effects on cell and tissue processes:
- ipriflavone results in increased apoptotic DNA fragmentation, in Stomach, Epithelial Cells, Cells, Cultured (PMID 15133238)
- ipriflavone results in increased apoptotic process, in Stomach, Epithelial Cells, Cells, Cultured (PMID 15133238)
